BAYu9773
Type: synthetic organic

Targets:
1. CysLT1 receptor [CYSLTR1] (antagonist; pIC50 5.3; human; against 10nM LTD4 aequorin-based Ca2+ assay in CHO cells; PMID 20423349)
2. CysLT1 receptor [CYSLTR1] (antagonist; pIC50 6.4; human; against 10nM LTD4 Ca2+ mobilization assay in HEK-293; PMID 11093801)
3. CysLT2 receptor [CYSLTR2] (agonist, partial agonist; pIC50 6.2-6.4; human; against [3H]LTD4 COS-7, HEK-293 or CHO cells; PMID 10851239, 11093801, 20423349)
4. CysLT2 receptor [CYSLTR2] (agonist, partial agonist; pEC50 7.0; human; Ca2+ mobilization assay in HEK-293 cells; PMID 11093801)
5. CysLT2 receptor [CYSLTR2] (agonist, partial agonist; pEC50 7.2; human; aequorin-based Ca2+ assay in CHO cells; PMID 20423349)
6. CysLT2 receptor [CYSLTR2] (antagonist; pKB 6.5-6.7; human; against LTD4 and LTC4 human pulmonary vein contraction; PMID 1331415)
7. CysLT2 receptor [CYSLTR2] (antagonist; pIC50 7.7-7.7; human; against 10nM LTD4 - LTC4 aequorin-based Ca2+ assay in CHO cells; PMID 20423349)
8. CysLT2 receptor [CYSLTR2] (antagonist; pIC50 5.3; human; against 300nM LTD4 β-arrestin Assay in C2C12 myofibroblasts; PMID 21903747)
9. CysLT2 receptor [CYSLTR2] (antagonist; pIC50 6.5; human; against 10nM LTD4 Ca2+ mobilisation assay in HEK-293; PMID 11093801)
10. CysLT2 receptor [Cysltr2] (antagonist; pA2 6.8-7.7; rat; PMID 7698171)